Pathway figure: Differentially expressed genes (DEGs) associated with plant-pathogen interactions in H
Paper: Transcriptomic de novo analysis of pitaya (Hylocereus polyrhizus) canker disease caused by Neoscytalidium dimidiatum. Min Xu, et al. BMC Genomics. 2019;20:10. PMC6323817, Fig. 6
Text mining of the figure suggests these Homo sapiens genes: HSP90AA1, NOS2, NOS3, BCR, TUFM, SERPINB6, MAP2K4, NOS1, KRIT1, BAK1, MAP3K1

Caption: Differentially expressed genes (DEGs) associated with plant-pathogen interactions in H. polyrhizus. The original plant-pathogen interaction pathway was downloaded from the KEGG database (https://www.genome.jp/dbget-bin/www_bget?map04626). Genes in red frames were up-regulated, those in green frames were down-regulated, and those in black frames showed no change in regulation
